Automatic matches of the figure's words to Homo sapiens gene names (unchecked): FGFR4, OR8S1, GLP1R, OR10AD1, IFNK, OR5I1, OR6Y1, GLRA1, CACNA1E, IFNA6

Caption: Integration of mRNA data and CNAs profiles: BMD+DAD-screening network using Coxnet (top) and ADMMnet (bottom) methods with mRNA expression data and the integration of mRNA data and CNAs profiles. Non isolated genes are represented as nodes in the network, then a link a drawn between two (adjacent) genes when the two genes belong to the same KEGG pathway. We use different colors for KEGG pathways and three colors to identify the type gene: orange color for genes-HEFaIMp-high, green color for genes-HEFaIMp-low, purple color for genes-no-HEFaIMp. Triangular-shaped nodes indicate the genes identified in literature as breast-cancer associated genes. The number of papers is also reported in the triangular nodes.
Paper: Combining Pathway Identification and Breast Cancer Survival Prediction via Screening-Network Methods. Antonella Iuliano, et al. Front Genet. 2018;9:206. PMC6011013, F5
Pathway figure: Integration of mRNA data and CNAs profiles: BMD+DAD-screening network using Coxnet (top) and ADMMnet (bottom) methods with mRNA expression data and the integration of mRNA data and CNAs profiles
